# NOTCH
Type: protein family
Organism: Homo sapiens
Identifier: SIGNOR-PF30
Members: NOTCH1, NOTCH2, NOTCH4, NOTCH3

Curated causal relations that act on it:
KAT2B (Histone acetyltransferase KAT2B) up-regulates NOTCH (protein family) by acetylation.
  Evidence (PMID 22120716; Homo sapiens): In earlier studies, we demonstrated that maml1 enhanced p300 acetyltransferase activity, which increased the acetylation of notch by p300.Acetylation controls notch stability and function in t-cell leukemia.

DLL1 (Delta-like protein 1) up-regulates NOTCH (protein family) by binding.
  Evidence (PMID 23729744): The NECD undergoes O-linked glycosylation during Notch synthesis and secretion, which is crucial for proper folding of the Notch receptor and the interaction with its ligand DSL (Delta, Serrate, Lag-2)(Rana and Haltiwanger, 2011). The Notch receptor on the signal-receiving cell binds directly to ligands located on the apposing signal-sending cell
  Evidence (PMID 12361602; skeletal muscle): When activated by its ligands (Delta and Jagged in vertebrates and Serrate in invertebrates), the intracellular portion of Notch is cleaved and translocates to the nucleus

DLL1 (Delta-like protein 1) up-regulates the activity of NOTCH (protein family) by binding.
  Evidence (PMID 16140393; Homo sapiens, B-lymphocyte): Notch signaling is a highly conserved pathway involved in cell fate choice during development with Delta and Jagged constituting the two evolutionary conserved families of Notch ligands. These ligands are transmembrane proteins with conserved biochemical structure that share their receptors and signal through a common mechanism. Upon ligand binding Notch receptors are proteoliticaly cleaved, the intracellular domain of Notch (NICD) is released and translocated to the nucleus, where it activates target genes. In mammals, four receptors and five ligands have been described. Delta-1, Delta-3 and Delta-4 are homologues to Drosophila Delta and Jagged-1 and Jagged-2 to Drosophila Serrate.

DLL3 (Delta-like protein 3) up-regulates the activity of NOTCH (protein family) by binding.
  Evidence (PMID 16140393; Homo sapiens, B-lymphocyte): Notch signaling is a highly conserved pathway involved in cell fate choice during development with Delta and Jagged constituting the two evolutionary conserved families of Notch ligands. These ligands are transmembrane proteins with conserved biochemical structure that share their receptors and signal through a common mechanism. Upon ligand binding Notch receptors are proteoliticaly cleaved, the intracellular domain of Notch (NICD) is released and translocated to the nucleus, where it activates target genes. In mammals, four receptors and five ligands have been described. Delta-1, Delta-3 and Delta-4 are homologues to Drosophila Delta and Jagged-1 and Jagged-2 to Drosophila Serrate.

GXYLT2 (Glucoside xylosyltransferase 2) up-regulates NOTCH (protein family) by binding.
  Evidence (PMID 22117070; Homo sapiens; Xylosylation in ER membrane.): Recently, we have shown (28) that two members of the human glycosyltransferase 8 family (gt8) (29), gxylt1 and gxylt2 (glucoside-xylosyltransferase 1/2), are able to transfer the first alfa1,3-linked xylose to o-glucosylated mammalian notch egf repeats.

JAG1 (Protein jagged-1) up-regulates NOTCH (protein family) by binding.
  Evidence (PMID 10551863; Homo sapiens; Binding Calcium-dependent.): Here we report the first x-ray structure of a functional fragment of a notch ligand, the dsl-egf3 domains of human jagged-1 (j-1dsl-egf3). The structure identifies a highly conserved face of the dsl domain and we show, by functional analysis of drosophila ligand mutants, that this surface is required for both cis- and trans-regulatory interactions with notch.

JAG2 (Protein jagged-2) up-regulates NOTCH (protein family) by binding.
  Evidence (PMID 10958687; Homo sapiens; inferred from 70% of family members): Binding of delta1, jagged1, and jagged2 to notch2 rapidly induces cleavage, nuclear translocation, and hyperphosphorylation of notch2

MAML1 (Mastermind-like protein 1) up-regulates NOTCH (protein family) by binding.
  Evidence (PMID 11101851; Homo sapiens; inferred from 70% of family members): Maml1 binds to the ankyrin repeat domain of all four mammalian notch receptors, forms a dna-binding complex with icn and rbp-jkappa, and amplifies notch-induced transcription of hes4

MAML3 (Mastermind-like protein 3) up-regulates NOTCH (protein family) by binding.
  Evidence (PMID 12370315; Homo sapiens): We report here the cloning and characterization of two new genes, maml2 and maml3, that also function as transcriptional coactivators for notch receptors.

POFUT1 (GDP-fucose protein O-fucosyltransferase 1) up-regulates NOTCH (protein family) by binding.
  Evidence (PMID 12909620; Homo sapiens; Fucosylation): Notch_ is modified in its epidermal growth factor-like domains by the addition of_ fucose_ to serine or threonine residues. O-fucosylation is mediated by protein o-fucosyltransferase 1 and down-regulation of this enzyme by rna interference or mutation of the ofut1 gene in drosophila or by mutation of the pofut1 gene in mouse prevents notch signaling.

SDC3 (Syndecan-3) up-regulates the activity of NOTCH (protein family) by binding.
  Evidence (PMID 20696709; Mus musculus, satellite cell): Furthermore, we show that Syndecan-3 interacts with Notch and is required for Notch processing by ADAM17/tumor necrosis factor-–converting enzyme (TACE) and signal transduction. Together, our data support the conclusion that Syndecan-3 and Notch cooperate in regulating homeostasis of the satellite cell population and myofiber size.

SMAD3 (SMAD family member 3) up-regulates NOTCH (protein family) by binding.
  Evidence (PMID 14638857; Homo sapiens): Nicd and smad3 were shown to interact directly, both in vitro and in cells, in a ligand-dependent manner, and smad3 could be recruited to csl-binding sites on dna in the presence of csl and nicd

XXYLT1 (Xyloside xylosyltransferase 1) up-regulates NOTCH (protein family) by binding.
  Evidence (PMID 22117070; Homo sapiens; Xylosylation in ER membrane): Xxylt1 acts on the xyl1,3glc-o-linked glycan of notch egf domains.

ADAM10 (Disintegrin and metalloproteinase domain-containing protein 10) up-regulates the activity of NOTCH (protein family) by cleavage.
  Evidence (PMID 28624438; Homo sapiens): One of the most important and best characterized ADAM10 substrates is the Notch receptor [16]. After ligand binding to the Notch receptor, ADAM10 liberates the ectodomain and the membrane remaining part is processed by the γ-secretase complex, which releases a Notch Intracellular Domain (NICD).

ADAM17 (Disintegrin and metalloproteinase domain-containing protein 17) up-regulates NOTCH (protein family) by cleavage.
  Evidence (PMID 23729744; Mus musculus): Receptor–ligand engagement triggers a second NECD cleavage (S2 cleavage) by a metalloproteinase ADAM (known as Kuzbanian in Drosophila melanogaster)
  Evidence (PMID 18344021; Mus musculus): Two ADAMs have been implicated in the S2 cleavage of Notch. In Drosophila, ADAM10 ortholog Kuzbanian is the main protease mediating Notch processing [35–38]. In mouse cells in vitro, ADAM17, and not ADAM10, appears to be a protease responsible for Notch cleavage

ADAM17 (Disintegrin and metalloproteinase domain-containing protein 17) up-regulates the activity of NOTCH (protein family) by cleavage.
  Evidence (PMID 10882063; Homo sapiens, HeLa cell): ... here we show that an additional processing event occurs in the extracellular part of the receptor, preceding cleavage by the gamma-secretase-like activity. Purification of the activity accounting for this cleavage in vitro shows that it is due to tace (tnfalpha-converting enzyme), a member of the adam (a disintegrin and metalloprotease domain) family of metalloproteases.

PSEN1 (Presenilin-1) up-regulates NOTCH (protein family) by cleavage; target in gamma-secretase.
  Evidence (PMID 10593990; Homo sapiens; Gamma secretase subunit that leads a proteolitic cleavage through Asp257 and Asp385 after transport to cell surface.): Presenilin-1 (ps1), a polytopic membrane protein primarily localized to the endoplasmic reticulum, is required for efficient proteolysis of both notch and beta-amyloid precursor protein (app) within their trans- membrane domains.

gamma-secretase (complex: PSEN1, NCSTN, APH1A, PSENEN) up-regulates the activity of NOTCH (protein family) by cleavage.
  Evidence (PMID 25610395; Homo sapiens): The membrane-bound Notch segment that results from this cleavage, known as Notch Intracellular Truncation domain (NEXT), is a -secretase substrate (Kopan and Ilagan, 2009). -Secretase performs the subsequent cleavage at S3 (De Strooper et al., 1999), releasing Notch intracellular domain (NICD) from the membrane and allowing for signal transduction through binding with the CBL-1, Su(H), Lag-1 (CSL; Schroeter et al., 1998; Struhl and Adachi, 1998) family of DNA binding proteins.

gamma-secretase (complex: PSEN1, NCSTN, APH1A, PSENEN) up-regulates NOTCH (protein family) by cleavage.
  Evidence (PMID 23729744): Receptor–ligand engagement triggers a second NECD cleavage (S2 cleavage) by a metalloproteinase ADAM (known as Kuzbanian in Drosophila melanogaster), which in turn facilitates a further crucial signaling cleavage within the Notch transmembrane domain by a γ-secretase complex that contains Presenilin (S3 cleavage)

EIF3F (Eukaryotic translation initiation factor 3 subunit F) up-regulates NOTCH (protein family) by deubiquitination.
  Evidence (PMID 21124883; Homo sapiens): The activated form of notch needs to be deubiquitinated before being processed by the gamma-secretase activity and entering the nucleus, where it fulfills its transcriptional function. The enzyme accounting for this deubiquitinase activity is eif3f, known so far as a translation initiation factor.

POGLUT1 (Protein O-glucosyltransferase 1) up-regulates NOTCH (protein family) by glycosylation.
  Evidence (PMID 22872643; Homo sapiens; O-glycosilation): O-glucosylation of epidermal growth factor-like (egf) repeats in the extracellular domain of notch is essential for notch function. A udp-glucose:protein o-glucosyltransferase (poglut/rumi) transfers o-glucose to serine within the o-glucose consensus.

CNTN6 (Contactin-6) up-regulates NOTCH (protein family) by relocalization.
  Evidence (PMID 15082708; Homo sapiens, neuron): Here, we establish that nb-3, a member of the f3/contactin family, acts as a novel notch ligand to participate in oligodendrocyte generation. Nb-3 triggers nuclear translocation of the notch intracellular domain and promotes oligodendrogliogenesis from progenitor cells and differentiation of oligodendrocyte precursor cells via deltex1.

KPNA3 (Importin subunit alpha-4) up-regulates NOTCH (protein family) by relocalization.
  Evidence (PMID 20454918; Homo sapiens): Nicd binds via one of its four potential nuclear localization signals to importins alfa3, alfa4, and alfa7.

KPNA4 (Importin subunit alpha-3) up-regulates NOTCH (protein family) by relocalization.
  Evidence (PMID 20454918; Homo sapiens): Nicd binds via one of its four potential nuclear localization signals to importins alfa3, alfa4, and alfa7.

KPNA6 (Importin subunit alpha-7) up-regulates NOTCH (protein family) by relocalization.
  Evidence (PMID 20454918; Homo sapiens): Nicd binds via one of its four potential nuclear localization signals to importins alfa3, alfa4, and alfa7. importins alpha3, alpha4 (and to a lesser extent, alpha7) mediate nuclear import of nicd and thus are directly involved in notch signaling.

SIAH1 (E3 ubiquitin-protein ligase SIAH1) up-regulates NOTCH (protein family) by relocalization.
  Evidence (PMID 20940030; Homo sapiens): The overexpression of siah1 causes the re-localization of notch from the cell surface to the cytoplasm and to the nucleus, which is indicative of notch activation

MAML2 (Mastermind-like protein 2) increases the expression of NOTCH (protein family) by transcriptional regulation (indirect).
  Evidence (PMID 12370315; Homo sapiens): We recently cloned a mammalian homologue of the mastermind gene of drosophila melanogaster, maml1 (mastermind-like-1 molecule) and determined that it functions as a transcriptional coactivator for notch receptors.

DTX1 (E3 ubiquitin-protein ligase DTX1) up-regulates the activity of NOTCH (protein family) by ubiquitination.
  Evidence (PMID 22162134; Drosophila melanogaster): The expression of dx, which physically interacts with notch, favors a mono-ubiquitinated state of the receptor, which leads to a ligand-independent intracellular activation of notch

NUMB (Protein numb homolog) down-regulates NOTCH (protein family).
  Evidence (PMID 12361602; skeletal muscle): Numb is an inhibitor of Notch signaling that interacts with the intracellular portion of Notch and antagonizes its activity by preventing nuclear translocation
  Evidence (PMID 12361602; skeletal muscle): Therefore, these genetic data further support the hypothesis that activation of Notch-1 promotes a less committed myogenic phenotype and that the attenuation of Notch-1 activity by Numb promotes progression along the myogenic lineage toward a myoblast cell fate.

EGFL7 (Epidermal growth factor-like protein 7) down-regulates the activity of NOTCH (protein family) by binding.
  Evidence (PMID 19503073; Mus musculus, neural stem cell): Here we have identified transmembrane receptors of the Notch family as EGFL7-binding molecules. Secreted EGFL7 binds to a region in Notch involved in ligand-mediated receptor activation, thus acting as an antagonist of Notch signalling. Expression of EGFL7 in neural stem cells (NSCs) in vitro decreased Notch-specific signalling and consequently, reduced proliferation and self-renewal of NSCs.

YY1 (Transcriptional repressor protein YY1) down-regulates the activity of NOTCH (protein family) by binding.
  Evidence (PMID 12913000; Homo sapiens, K-562 cell): Taken together, these results indicate that transcription factor YY1 may modulate Notch signaling via association with the high molecular weight Notch complex [..] both YY1 and N1IC were present in a large complex of the nucleus to suppress the luciferase reporter activity transactivated by Notch signaling.

HIF1AN (Hypoxia-inducible factor 1-alpha inhibitor) down-regulates NOTCH (protein family) by hydroxylation.
  Evidence (PMID 18299578; Homo sapiens): We show that fih-1 hydroxylates notch icd at two residues (n(1945) and n(2012)) that are critical for the function of notch icd as a transactivator within cells and during neurogenesis and myogenesis in vivo. Fih-1 negatively regulates notch activity and accelerates myogenic differentiation.

CCNC (Cyclin-C) down-regulates NOTCH (protein family) by phosphorylation.
  Evidence (PMID 15546612; Homo sapiens; Leads to a following ubiquitination and degradation): Purified recombinant cycc:cdk8 phosphorylates the notch icd within the tad and pest domains, and expression of cycc:cdk8 strongly enhances notch icd hyperphosphorylation and pest-dependent degradation by the fbw7/sel10 ubiquitin ligase in vivo.

CDK8 (Cyclin-dependent kinase 8) down-regulates NOTCH (protein family) by phosphorylation.
  Evidence (PMID 15546612; Homo sapiens): Purified recombinant cycc:cdk8 phosphorylates the notch icd within the tad and pest domains, and expression of cycc:cdk8 strongly enhances notch icd hyperphosphorylation and pest-dependent degradation by the fbw7/sel10 ubiquitin ligase in vivo.

CKM complex (complex: CCNC, CDK8, MED13L, MED12, MED13) destabilizes NOTCH (protein family) by phosphorylation.
  Evidence (PMID 15546612; Homo sapiens): Purified recombinant cycc:cdk8 phosphorylates the notch icd within the tad and pest domains, and expression of cycc:cdk8 strongly enhances notch icd hyperphosphorylation and pest-dependent degradation by the fbw7/sel10 ubiquitin ligase in vivo.

DYRK1A (Dual specificity tyrosine-phosphorylation-regulated kinase 1A) down-regulates NOTCH (protein family) by phosphorylation.
  Evidence (PMID 19383720; Homo sapiens, brain): Dyrk1a physically interacts with the nicd inducing its phosphorylation in the ankyrin domain, thereby attenuating notch .

FOXO (protein family: FOXO6, FOXO3, FOXO4, FOXO1) down-regulates the quantity of NOTCH (protein family) by transcriptional regulation (indirect).
  Evidence (PMID 24749067; Mus musculus): We demonstrate that FOXO3, perhaps by activating Notch signaling, promotes the quiescent state during SC self-renewal in adult muscle regeneration.

FOXO3 (Forkhead box protein O3) down-regulates the quantity of NOTCH (protein family) by transcriptional regulation (indirect).
  Evidence (PMID 24749067; Mus musculus, satellite cell): We demonstrate that FOXO3, perhaps by activating Notch signaling, promotes the quiescent state during SC self-renewal in adult muscle regeneration.

RBPJ (Recombining binding protein suppressor of hairless) represses the expression of NOTCH (protein family) by transcriptional regulation (indirect).
  Evidence (PMID 23729744): In the absence of NICD, CSL forms complexes with a variety of co-repressors to suppress the transcription of Notch target genes

FBXW7 (F-box/WD repeat-containing protein 7) destabilizes NOTCH (protein family) by ubiquitination.
  Evidence (PMID 15546612; Homo sapiens): Purified recombinant cycc:cdk8 phosphorylates the notch icd within the tad and pest domains, and expression of cycc:cdk8 strongly enhances notch icd hyperphosphorylation and pest-dependent degradation by the fbw7/sel10 ubiquitin ligase in vivo.

ITCH (E3 ubiquitin-protein ligase Itchy homolog) down-regulates NOTCH (protein family) by ubiquitination.
  Evidence (PMID 10940313; Homo sapiens, skin): Itch binds to the n-terminal portion of the notch intracellular domain via its ww domains and promotes ubiquitination of notch through its hect ubiquitin ligase domain.